a 1-O-(1Z-alkenyl)-2-acyl-sn-glycero-3-phosphocholine + H2O = a 1-O-(1Z-alkenyl)-sn-glycero-3-phosphocholine + a fatty acid + H(+)
Rhea reaction RHEA:44068

Left side:
- a 1-O-(1Z-alkenyl)-2-acyl-sn-glycero-3-phosphocholine [1-(Z)-alk-1-enyl-2-acyl-sn-glycero-3-phosphocholine]: CHEBI:77286; formula C11H20NO7PR2, charge 0; SMILES */C=C\OC[C@H](COP(=O)([O-])OCC[N+](C)(C)C)OC(*)=O
- H2O [water]: CHEBI:15377; formula H2O, charge 0; SMILES O
Right side:
- a 1-O-(1Z-alkenyl)-sn-glycero-3-phosphocholine [1-(Z)-alk-1-enyl-sn-glycero-3-phosphocholine]: CHEBI:77287; formula C10H21NO6PR, charge 0; SMILES */C=C\OC[C@@H](O)COP(=O)([O-])OCC[N+](C)(C)C
- a fatty acid [fatty acid anion]: CHEBI:28868; formula CO2R, charge -1; SMILES *C(=O)[O-]
- H(+) [hydron]: CHEBI:15378; formula H, charge 1; SMILES [H+]
Reaction SMILES (left to right): */C=C\OC[C@H](COP(=O)([O-])OCC[N+](C)(C)C)OC(*)=O.[H]O[H]>>*/C=C\OC[C@@H](O)COP(=O)([O-])OCC[N+](C)(C)C.*C(=O)[O-].[H+]
Status: approved, chemically balanced.
General form of 2 reaction(s):
- 1-O-(1Z)-hexadecenyl-2 (5Z,8Z,11Z,14Z)-eicosatetraenoyl-sn-glycero-3-phosphocholine + H2O = 1-(1Z-hexadecenyl)-sn-glycero-3-phosphocholine + (5Z,8Z,11Z,14Z)-eicosatetraenoate + H(+) (RHEA:40579)
- 1-O-(1Z-hexadecenyl)-2-(9Z-octadecenoyl)-sn-glycero-3-phosphocholine + H2O = 1-(1Z-hexadecenyl)-sn-glycero-3-phosphocholine + (9Z)-octadecenoate + H(+) (RHEA:67156)

Enzymes curated in Swiss-Prot (4 proteins, 4 organisms):
- Homo sapiens (Human): PNPLA8, Calcium-independent phospholipase A2-gamma (Q9NP80; physiological direction left-to-right; experimental; PMID:28442572)
- Mus musculus (Mouse): Pnpla8, Calcium-independent phospholipase A2-gamma (Q8K1N1; physiological direction left-to-right; by similarity)
- Oryctolagus cuniculus (Rabbit): PNPLA8, Calcium-independent phospholipase A2-gamma (Q5XTS1; physiological direction left-to-right; by similarity)
- Rattus norvegicus (Rat): Pnpla8, Calcium-independent phospholipase A2-gamma (D3ZRC4; physiological direction left-to-right; by similarity)

Literature: PMID:15908428
